A KEGG ortholog group

Pathways:
- Base excision repair (map03410)

Functional classification:
- KEGG Orthology (KO) > Brite Hierarchies > Protein families: genetic information processing > DNA repair and recombination proteins
- Enzymes > 3. Hydrolases > 3.2  Glycosylases > 3.2.2  Hydrolysing N-glycosyl compounds > 3.2.2.21  this ortholog
- DNA repair and recombination proteins > Prokaryotic type > SSBR (single strand breaks repair) > BER (base exicision repair) > DNA glycosylases

Name of this ortholog: DNA-3-methyladenine glycosylase II
KEGG ortholog K01247
Symbol: alkA
EC: 3.2.2.21

Genes in model organisms:
- Saccharomyces cerevisiae (budding yeast): MAG1
- Arabidopsis thaliana (thale cress): AT1G19480, AT1G75230, AT3G50880
- Escherichia coli K-12 MG1655: alkA
- Bacillus subtilis subsp. subtilis 168: alkA, yfjP
- Oryza sativa japonica (Japanese rice): 136351165, 4339711
- Pseudomonas aeruginosa PAO1: alkA
- Synechocystis sp. PCC 6803: slr0231

Cross-references:
- COG: COG0122
- GO: 0003905

References:
- Morohoshi F et al. Bacillus subtilis alkA gene encoding inducible 3-methyladenine DNA glycosylase is adjacent to the ada operon. J Bacteriol 175:6010-7 (1993) PMID:8376346
